MNXR150316: reaction in the MetaNetX namespace

Reaction: diphosphate (MNXM11) + (-)-borneol (MNXM1371485) = (+)-bornyl-diphosphate (MNXM734453) + H2O (WATER)
Mass and charge balanced.
Compounds:
- diphosphate (MNXM11; chebi:33019), HO7P2, charge -3, SMILES [H]OP(=O)([O-])OP(=O)([O-])[O-]
- (-)-borneol (MNXM1371485; metacycM:CPD-1908), C10H18O, charge 0, SMILES CC1(C)[C@H]2CC[C@]1(C)C(O)C2
- (+)-bornyl-diphosphate (MNXM734453; metacycM:+-bornyl-diphosphate), C10H17O7P2, charge -3, SMILES CC1(C)C2CCC1(C)C(OP(=O)([O-])OP(=O)([O-])[O-])C2
- H2O (WATER; mnx:WATER), H2O, charge 0, SMILES [H]O[H]
EC numbers: 3.1.3

The same reaction in each source database:
- MetaCyc RXN-13047: (-)-bornyl-diphosphate + H2O => (-)-borneol + diphosphate
